Organism: Homo sapiens

Regulation collected from pathway and interaction resources:
1. FOXP3 (Forkhead box protein P3) regulates transcription of [this gene product] [HTRIdb; PMID 20554955]
2. Binding partners, no direction known: NMI [HPRD, HuRI, IntAct, SPIKE; PMID 16189514, 25416956, 17145710]; TNIP1 [HINT, IntAct; PMID 33961781, 25416956]

Intercellular roles and location: intracellular

Target: HDDC3
Identifier: Q8N4P3
Protein name: Guanosine-3',5'-bis(diphosphate) 3'-pyrophosphohydrolase MESH1